Organism: Homo sapiens
Type: enzyme
EC: 2.4.99.-
Location: Golgi apparatus membrane; Single-pass type II membrane protein
General function: Involved in sialyltransferase activity
Specific function: Alpha-2,6-sialyltransferase involved in the synthesis of alpha-series gangliosides. Has activity toward GD1a, GT1b and GM1b. Has no activity toward glycoproteins. Responsible for the biosynthesis of DSGG (disialylgalactosylgloboside) from MSGG (monosialylgalactosylgloboside) in normal and malignant kidney. Participates in the synthesis of disialyl Lewis a (Le(a)), a representative tumor-associated antigen in cancers of the pancreas and colon, in colon tissues
Domains: Glyco_transf_29 (PF00777)

Associated metabolites
Disialosyl galactosyl globoside

Gene Ontology
Component: intrinsic to membrane; intrinsic to organelle membrane; membrane part; cell part; intrinsic to golgi membrane; integral to golgi membrane
Function: catalytic activity; transferase activity; transferase activity, transferring glycosyl groups; sialyltransferase activity
Process: macromolecule modification; macromolecule metabolic process; protein modification process; protein amino acid glycosylation; metabolic process

References
PMID 14702039, PMID 15489334, PMID 15164053, PMID 12975309, PMID 15843597, PMID 12668675, PMID 16207893, PMID 17123352

Protein: Alpha-N-acetylgalactosaminide alpha-2,6-sialyltransferase 6 (gene ST6GALNAC6, UniProt Q969X2, HMDBP03365, locus 9q34.11); also called GalNAc alpha-2,6-sialyltransferase VI, SIAT7-F, ST6GalNAc VI, ST6GalNAcVI, Sialyltransferase 7F, hST6GalNAc VI